KCNA4: pathway-derived functional interactions
Reactome functional interaction network. Organism: Homo sapiens.

- KCNA4 is functionally linked, without direction, to [same complex] KCNAB1, KCNAB2, KCNAB3.